Enzyme: ficain
EC 3.4.22.3
Class: Hydrolases > Acting on peptide bonds (peptidases) > Cysteine endopeptidases
Also called: ficin; debricin; higueroxyl delabarre

[Reaction]
Similar to that of papain

[Comment]
The major proteolytic component of the latex of fig, Ficus glabrata. Cysteine endopeptidases with similar properties are present in other members of the large genus Ficus. In peptidase family C1 (papain family).

[History]
EC 3.4.22.3 created 1961 as EC 3.4.4.12, transferred 1972 to EC 3.4.22.3

[References]
Liener IE and Friedenson B. Ficin. Methods Enzymol 19:261-273 (1970)
Brocklehurst K et al. Cysteine proteinases. In: Neuberger A, Brocklehurst K (eds). New Comprehensive Biochemistry: Hydrolytic Enzymes. Amsterdam: Elsevier; 1987. p. 39-158.
